MIBiG BGC0000533: mutacin III

Organism: Streptococcus mutans (NCBI taxon 1309)
Biosynthetic class: ribosomal, RiPP (RiPP type Lanthipeptide)
Locus: AF154675.1
Annotation: completeness unknown, quality questionable.

Compounds
- mutacin III

Genes, in cluster order
- mutR (AAD56141.1): MutR. predicted role: biosynthetic, additional; domains TIGR01716
- mutA (AAD56142.1): MutA precursor. predicted role: biosynthetic, additional; domains Gallidermin, mature_b
- mutA_ (AAD56143.1): MutA'. predicted role: biosynthetic, additional; domains TIGR03731
- mutB (AAD56144.1): MutB. predicted role: biosynthetic; domains Lant_dehydr_N, Lanthipeptide_LanB_RRE, Lant_dehydr_C
- mutC (AAD56145.1): MutC. predicted role: biosynthetic; domains LANC_like
- mutD (AAD56146.1): MutD. predicted role: biosynthetic, additional; domains Flavoprotein
- mutP (AAD56147.1): MutP. predicted role: biosynthetic, additional; domains Peptidase_S8
- mutT (AAD56148.1): MutT. predicted role: transport

References: PMID 10473390